One subsystem of OptFlux repository model iCyn731, a genome-scale metabolic model of an organism that the file does not name: 1 reaction and 3 genes.
The model file names no subsystems; reactions are grouped by the subsystem or pathway that their identifiers have in BiGG, VMH, KEGG or MetaCyc, so a group may be only a fragment of its pathway.

- UDP-galactose + Undecaprenylphosphate <=> UMP + alpha-D-Galactosyl-diphosphoundecaprenol in the cytosol. UDP galactose:undecaprenyl-phosphate galactose phosphotransferase (EC 2.7.8.6), encoded by (Cyan7425_2691 or Cyan7425_3825) and (Cyan7425_4214).

Genes: Cyan7425_2691, Cyan7425_3825, Cyan7425_4214

Subsystem: succinoglycan biosynthesis